Luteolin 7-O-glucoside (cpd02453) in ModelSEED biochemistry

formula C21H20O11, charge 0, mass 448.0; SMILES O=c1cc(-c2ccc(O)c(O)c2)oc2cc(O[C@@H]3O[C@H](CO)[C@@H](O)[C@H](O)[C@H]3O)cc(O)c12; InChIKey PEFNSGRTCBGNAN-QNDFHXLGSA-N

Synonyms: 2-(3,4-dihydroxyphenyl)-7-(beta-D-glucopyranosyloxy)-4-oxo-4H-chromen-5-olate; 7-O-beta-D-Glucosyl-5,7,3',4'-tetrahydroxyflavone; 7-O-beta-D-glucosyl-5,7,3',4'-tetrahydroxyflavone; Luteolin 7-O-beta-D-glucoside; luteolin 7-O-beta-D-glucoside

KEGG C03951; MetaCyc LUTEOLIN-7-O-BETA-D-GLUCOSIDE; ChEBI 77791

Formed in:
- UDP-glucose + Luteolin <=> UDP + Luteolin 7-O-glucoside (rxn02562, EC 2.4.1.81)
- Luteolin + UDP-GLUCOSE <=> UDP + Luteolin 7-O-glucoside (rxn19706, EC 2.4.1.81)
Consumed in:
- UDP-L-rhamnose + Luteolin 7-O-glucoside => UDP + 2 H+ + Scolymoside (rxn04644, EC 2.4.1.236)
- UDP-glucose + Luteolin 7-O-glucoside => UDP + 2 H+ + luteolin-7-O-gentiobioside (rxn43036)
- H2O + Luteolin 7-O-glucoside <=> H+ + beta-D-Glucose + Luteolin (rxn56760)
- H2O + Luteolin 7-O-glucoside <=> D-Glucose + H+ + Luteolin (rxn57297)